Category: Frontometaphyseal dysplasia
Organism: Homo sapiens
Source: DisGeNet, disease

Members (2):
FLNA, MAP3K7